References for The Phosphate:Na+ Symporter (PNaS) Family (TC 2.A.58)
============================================================

Bakouh, N., B. Chérif-Zahar, P. Hulin, D. Prié, G. Friedlander, A. Edelman, and G. Planelles. (2012). Functional Interaction between CFTR and the Sodium-Phosphate Co-Transport Type 2a in Xenopus laevis Oocytes. PLoS One 7: e34879.
Brunkhorst, M., L. Brunkhorst, H. Martens, S. Papizh, M. Besouw, C. Grasemann, S. Turan, P. Sikora, M. Chromek, E. Cornelissen, M. Fila, M. Lilien, J. Allgrove, T.J. Neuhaus, M. Eltan, L. Espinosa, D. Schnabel, I. Gokce, J.D. González-Rodríguez, P. Khandelwal, M.G. Keijzer-Veen, F. Lechner, M. Szczepańska, M. Zaniew, J. Bacchetta, F. Emma, and D. Haffner. (2025). Presentation and outcome in carriers of pathogenic variants in SLC34A1 and SLC34A3 encoding sodium-phosphate transporter NPT 2a and 2c. Kidney Int 107: 116-129.
Chen, P., Q. Tang, and C. Wang. (2016). Characterizing and evaluating the expression of the type IIb sodium-dependent phosphate cotransporter (slc34a2) gene and its potential influence on phosphorus utilization efficiency in yellow catfish (Pelteobagrus fulvidraco). Fish Physiol Biochem 42: 51-64.
Chen, P., Y. Huang, A. Bayir, and C. Wang. (2017). Characterization of the isoforms of type IIb sodium-dependent phosphate cotransporter (Slc34a2) in yellow catfish, Pelteobagrus fulvidraco, and their vitamin D3-regulated expression under low-phosphate conditions. Fish Physiol Biochem 43: 229-244.
Collins, J.F. and F.K. Ghishan. (1994). Molecular cloning, functional expression, tissue distribution, and in situ hybridization of the renal sodium phosphate (Na+/Pi) transporter in the control and hypophosphatemic mouse. FASEB J. 8: 862-868.
De la Horra, C., N. Hernando, G. Lambert, I. Forster, J. Biber, and H. Murer. (2000). Molecular determinants of pH sensitivity of the type IIa Na/P(i) cotransporter. J. Biol. Chem. 275: 6284-6287.
Ebert, M., S. Laaß, M. Burghartz, J. Petersen, S. Koßmehl, L. Wöhlbrand, R. Rabus, C. Wittmann, P. Tielen, and D. Jahn. (2013). Transposon mutagenesis identified chromosomal and plasmid genes essential for adaptation of the marine bacterium Dinoroseobacter shibae to anaerobic conditions. J. Bacteriol. 195: 4769-4777.
Ehnes, C., I.C. Forster, K. Kohler, A. Bacconi, G. Stange, J. Biber, and H. Murer. (2004). Structure-function relations of the first and fourth predicted extracellular linkers of the type IIa Na+/Pi cotransporter: I. Cysteine scanning mutagenesis. J Gen Physiol 124: 475-488.
Fenollar-Ferrer, C., I.C. Forster, M. Patti, T. Knoepfel, A. Werner, and L.R. Forrest. (2015). Identification of the First Sodium Binding Site of the Phosphate Cotransporter NaPi-IIa (SLC34A1). Biophys. J. 108: 2465-2480.
Ferrada, E. and G. Superti-Furga. (2022). A structure and evolutionary-based classification of solute carriers. iScience 25: 105096.
Forster, I.C. (2019). The molecular mechanism of SLC34 proteins: insights from two decades of transport assays and structure-function studies. Pflugers Arch 471: 15-42.
Ghezzi C., Murer H. and Forster IC. (2009). Substrate interactions of the electroneutral Na+-coupled inorganic phosphate cotransporter (NaPi-IIc). J Physiol. 587(Pt 17):4293-307.
Gisler, S.M., I. Stagljar, M. Traebert, D. Bacic, J. Biber, and H. Murer. (2001). Interaction of the type IIa Na/Pi cotransporter with PDZ proteins. J. Biol. Chem. 276: 9206-9213.
Heynemann, S., H. Yu, L. Churilov, G. Rivalland, K. Asadi, R. Mosher, F. Hirsch, C. Rivard, and P. Mitchell. (2021). NaPi2b expression in a large surgical Non-Small Cell Lung Cancer (NSCLC) cohort. Clin Lung Cancer. [Epub: Ahead of Print]
Jönsson, &.#.1.9.7.;.L.M., O. Hilberg, U. Simonsen, J.H. Christensen, and E. Bendstrup. (2023). New insights in the genetic variant spectrum of SLC34A2 in pulmonary alveolar microlithiasis; a systematic review. Orphanet J Rare Dis 18: 130.
Kohler, K., I.C. Forster, G. Lambert, J. Biber, and H. Murer. (2001). The functional unit of the renal type IIa Na+/Pi cotransporter is a monomer. J. Biol. Chem 275: 26113-26120.
Lebens, M., P. Lundquist, L. Söderlund, M. Todorovic, and N.I. Carlin. (2002). The nptA gene of Vibrio cholerae encodes a functional sodium-dependent phosphate cotransporter homologous to the type II cotransporters of eukaryotes. J. Bacteriol. 184: 4466-4474.
Levi, M., S.A. Kempson, M. Lötscher, J. Biber, and H. Murer. (1996). Molecular regulation of renal phosphate transport. J. Memb. Biol. 154: 1-9.
Magagnin, S., A. Werner, D. Markovich, V. Sorribas, G. Stange, J. Biber, and H. Murer. (1993). Expression cloning of human and rat renal cortex sodium-phosphorus cotransport. Proc. Natl. Acad. Sci. USA 90: 5979-5983.
Mamonova, T., Q. Zhang, J.A. Khajeh, Z. Bu, A. Bisello, and P.A. Friedman. (2015). Canonical and Noncanonical Sites Determine NPT2A Binding Selectivity to NHERF1 PDZ1. PLoS One 10: e0129554.
Motomura, K., R. Hirota, N. Ohnaka, M. Okada, T. Ikeda, T. Morohoshi, H. Ohtake, and A. Kuroda. (2011). Overproduction of YjbB reduces the level of polyphosphate in Escherichia coli: a hypothetical role of YjbB in phosphate export and polyphosphate accumulation. FEMS Microbiol. Lett. 320: 25-32.
Murer, H., N. Hernando, I. Forster, and J. Biber. (2000). Proximal tubular phosphate reabsorption: molecular mechanisms. Physiol. Rev. 80: 1373-1409.
Patti, M., C. Fenollar-Ferrer, A. Werner, L.R. Forrest, and I.C. Forster. (2016). Cation Interactions and Membrane Potential Induce Conformational Changes in NaPi-IIb. Biophys. J. 111: 973-988.
Radanovic, T., S.M. Gisler, J. Biber, and H. Murer. (2006). Topology of the type IIa Na+/P(i) cotransporter. J. Membr. Biol. 212: 41-49.
Saito, A., N.M. Nikolaidis, H. Amlal, Y. Uehara, J.C. Gardner, K. LaSance, L.B. Pitstick, J.P. Bridges, K.A. Wikenheiser-Brokamp, D.W. McGraw, J.C. Woods, Y. Sabbagh, S.C. Schiavi, G. Altinişik, M. Jakopović, Y. Inoue, and F.X. McCormack. (2015). Modeling pulmonary alveolar microlithiasis by epithelial deletion of the Npt2b sodium phosphate cotransporter reveals putative biomarkers and strategies for treatment. Sci Transl Med 7: 313ra181.
Segawa, H., I. Kaneko, A. Takahashi, M. Kuwahata, M. Ito, I. Ohkido, S. Tatsumi, and K. Miyamoto. (2002). Growth-related renal type II NaPi cotransporter. J. Biol. chem. 277: 19665-19672.
Stechman, M.J., N.Y. Loh, and R.V. Thakker. (2007). Genetics of hypercalciuric nephrolithiasis: renal stone disease. Ann. N.Y. Acad. Sci. 1116: 461-484.
Verri, T., D. Markovich, C. Perego, F. Norbis, G. Stange, V. Sorribas, J. Biber, and H. Murer. (1995). Cloning of a rabbit renal Na+-Pi cotransporter, which is regulated by dietary phosphate. Am. J. Physiol. 268: F626-F633.
Wagner, C.A., D. Egli-Spichtig, and I. Rubio-Aliaga. (2025). Updates on renal phosphate transport. Curr Opin Nephrol Hypertens 34: 269-275.
Wang, Q., J.J. Chen, L.Y. Wei, Y. Ding, M. Liu, W.J. Li, C. Su, and C.X. Gong. (2024). Biallelic and monoallelic pathogenic variants in CYP24A1 and SLC34A1 genes cause idiopathic infantile hypercalcemia. Orphanet J Rare Dis 19: 126.
Yang, Y., J. Wu, X. Yu, Q. Wu, H. Cao, X. Dai, and H. Chen. (2022). SLC34A2 promotes cancer proliferation and cell cycle progression by targeting TMPRSS3 in colorectal cancer. Pathol Res Pract 229: 153706.
Zhao, P., Y. Higashijima, H. Sonoda, R. Morinaga, K. Uema, A. Oguchi, T. Matsuzaki, and M. Ikeda. (2024). Glucocorticoid-induced acute diuresis in rats in relation to the reduced renal expression of sodium-dependent cotransporter genes. J Pharmacol Sci 156: 115-124.
Zhifeng, X., F. Rejun, H. Longchang, and S. Wenqing. (2012). Molecular cloning and functional characterization of swine sodium dependent phosphate cotransporter type II b (NaPi-IIb) gene. Mol Biol Rep 39: 10557-10564.